1 reaction in ModelSEED biochemistry, ordered through shared intermediates.

1. protein-L-arginine iminohydrolase (rxn20621): H2O + Protein-L-Arginines <=> NH3 + PROTEIN-L-CITRULLINE. EC 3.5.3.15

Name of this MetaCyc pathway: protein citrullination
Classes: L-citrulline Biosynthesis; Modification of Amino Acid Within Proteins; Other Amino Acid Biosynthesis; Amino Acid Biosynthesis